Msn: innate immunity interactions
Curated in InnateDB. Organism: Mus musculus.

Msn interacts with Sell (physical association). affinity chromatography technology, lymphocyte, lymph node, PMID 11706008
SELL interacts with Msn (physical association). affinity chromatography technology, lymphocyte, lymph node, PMID 11706008